Equation: 3,3',4',5,7,8-hexahydroxyflavone + S-adenosyl-L-methionine = 3,3',4',5,7-pentahydroxy-8-methoxyflavone + S-adenosyl-L-homocysteine + H(+)
Left side:
- 3,3',4',5,7,8-hexahydroxyflavone [gossypetin(1−)]: CHEBI:77862; formula C15H9O8, charge -1; SMILES O=c1c(O)c(-c2ccc(O)c(O)c2)oc2c(O)c([O-])cc(O)c12
- S-adenosyl-L-methionine [S-adenosyl-L-methionine zwitterion]: CHEBI:59789; formula C15H23N6O5S, charge 1; SMILES C[S+](CC[C@H]([NH3+])C(=O)[O-])C[C@H]1O[C@@H](n2cnc3c(N)ncnc32)[C@H](O)[C@@H]1O
Right side:
- 3,3',4',5,7-pentahydroxy-8-methoxyflavone [3',4',5,7-pentahydroxy-8-methoxyflavon-3-olate]: CHEBI:58544; formula C16H11O8, charge -1; SMILES COc1c(O)cc(O)c2c(=O)c([O-])c(-c3ccc(O)c(O)c3)oc12
- S-adenosyl-L-homocysteine [S-adenosyl-L-homocysteine zwitterion]: CHEBI:57856; formula C14H20N6O5S, charge 0; SMILES Nc1ncnc2c1ncn2[C@@H]1O[C@H](CSCC[C@H]([NH3+])C(=O)[O-])[C@@H](O)[C@H]1O
- H(+) [hydron]: CHEBI:15378; formula H, charge 1; SMILES [H+]
Reaction SMILES (left to right): O=C1C(O)=C(C2=CC=C(O)C(O)=C2)O/C2=C(O)\C([O-])=C/C(O)=C\12.C[S+](CC[C@H]([NH3+])C(=O)[O-])C[C@H]1O[C@@H](N2C=NC3=C2N=CN=C3N)[C@H](O)[C@@H]1O>>CO/C1=C(O)/C=C(/O)C2=C1OC(C1=CC(O)=C(O)C=C1)=C([O-])C2=O.NC1=NC=NC2=C1N=CN2[C@@H]1O[C@H](CSCC[C@H]([NH3+])C(=O)[O-])[C@@H](O)[C@H]1O.[H+]
Status: approved, chemically balanced.

Enzymes curated in Swiss-Prot (1 proteins, 1 organisms):
- Mentha piperita (Peppermint) (Mentha aquatica x Mentha spicata): OMT2 (Q6VMW0; experimental; PMID:14697269)

Literature: PMID:4076180, PMID:14697269

Enzyme classification: EC 2.1.1.88, 8-hydroxyquercetin 8-O-methyltransferase
Gene Ontology function: GO:0030761 8-hydroxyquercitin 8-O-methyltransferase activity
Cross-references: MetaCyc 2.1.1.88-RXN; KEGG R04398
Rhea entry RHEA:16593.
